Spermidine biosynthesis in Clostridium botulinum (strain Alaska E43 / Type E3)

Class: Amine and polyamine biosynthesis

Sub-pathway: spermidine from putrescine
Step 1 of 1: Polyamine aminopropyltransferase, gene speE (CLH_0947), UniProt B2V328, EC 2.5.1.16
  S-adenosyl 3-(methylsulfanyl)propylamine + putrescine = S-methyl-5'-thioadenosine + spermidine + H(+) [RHEA:12721]
  Location: Cytoplasm
  Function: Catalyzes the irreversible transfer of a propylamine group from the amino donor S-adenosylmethioninamine (decarboxy-AdoMet) to putrescine (1,4-diaminobutane) to yield spermidine.
  Evidence for the pathway: by sequence model
